PFS2 (SGD:S000005261)
GO-CAM causal activity model. Organism: Saccharomyces cerevisiae S288C.

Annotated activities:
- PFS2 acts in mRNA processing [direct assay: PMID 11344258]
Other statements:
- PFS2 (contributes to RNA binding) [curator inference: PMID 12819204]
- PFS2 (part of mRNA cleavage and polyadenylation specificity factor complex) [direct assay: PMID 12819204]